Pathway figure: RORGt functions play a central intermediary role in linking the control of cholesterol biosynthesis and metabolism to the regulation of immune responses and autoimmune disease
Paper: (Inverse) Agonists of Retinoic Acid–Related Orphan Receptor γ: Regulation of Immune Responses, Inflammation, and Autoimmune Disease. Anton M. Jetten, et al. Annu Rev Pharmacol Toxicol. ;60:371-390. PMC6952538, F1
Possible Homo sapiens genes, matched automatically to the figure's text: NCOA1, AHR, NCOR1, HDAC1

Caption: RORγt functions play a central intermediary role in linking the control of cholesterol biosynthesis and metabolism to the regulation of immune responses and autoimmune disease. Many endogenous oxysterols generated by the cholesterol biosynthetic pathway and cholesterol metabolism act as effective RORγt agonists, leading to the recruitment of coactivators such as NCOA1 and CBP and the transcriptional activation of RORγt target genes, including IL17, IL21, IL23R, and AHR. The increase in proinflammatory cytokines promotes inflammation and autoimmune disease. Many synthetic RORγ ligands and some oxysterols, such as 24S-OHC and several hydroxylated metabolites of vitamin D3, function as inverse agonists. Inverse agonists prevent coactivator binding, promote the recruitment of corepressors such as NCOR1 and HDAC1/2, and repress the transcription and production of proinflammatory cytokines, thereby reducing inflammation and protecting against autoimmune disease. Changes in cholesterol biosynthesis and metabolism, for example, by treatment with statins or a high-cholesterol/fat diet, affect the generation of RORγt agonists and thereby RORγt activity and the development of inflammation and autoimmune disease. Posttranslational modifications can also affect RORγt activity by changing RORγt protein stability or its ability to recruit coactivators. Abbreviations: OHC, hydroxycholesterol; ROR, retinoic acid–related orphan receptor; RORE, ROR response element.
